An enzyme

## Reactions in KEGG
- Questin hydroquinone + NADP+ <=> Questin + NADPH + H+ (R02417)

Name of this enzyme: and
EC 1.1.1.443

## Orthologs
- questin reductase (gedF, K28759)
